# acetyl-CoA:N-acetylneuraminate 7-O-acetyltransferase
KEGG reaction R01807

Equation:
Acetyl-CoA + N-Acetylneuraminate <=> CoA + N-Acetyl-7-O-acetylneuraminate

Substrate-product pairs:
- CoA / Acetyl-CoA (RC00004)
- N-Acetylneuraminate / N-Acetyl-7-O-acetylneuraminate (RC00037)

Enzymes:
- N-acetylneuraminate 9-O-acetyltransferase (EC 2.3.1.45)

Cross-references:
- RHEA: 20811
